MNXR162799: Efflux of acetaminophen-sulphate into hepatic vein

Reaction: H(+) (MNXM1) [side 1] + paracetamol sulfate (MNXM3332) [side 2] + ADP (MNXM40333) [side 1] + phosphate (MNXM9) [side 1] = paracetamol sulfate (MNXM3332) [side 1] + ATP (MNXM3) [side 1] + H2O (WATER) [side 1]
Mass and charge balanced. Transport between compartments.
Compounds:
- H(+) (MNXM1; mnx:PROTON), H, charge 1, SMILES [H+]
- paracetamol sulfate (MNXM3332; chebi:32635), C8H9NO5S, charge 0, SMILES CC(=O)NC1=CC=C(OS(=O)(=O)O)C=C1
- ADP (MNXM40333; chebi:456216), C10H12N5O10P2, charge -3, SMILES NC1=NC=NC2=C1N=CN2[C@@H]1O[C@H](COP(=O)([O-])OP(=O)([O-])[O-])[C@@H](O)[C@H]1O
- phosphate (MNXM9; chebi:43474), HO4P, charge -2, SMILES [H]OP(=O)([O-])[O-]
- ATP (MNXM3; chebi:30616), C10H12N5O13P3, charge -4, SMILES NC1=NC=NC2=C1N=CN2[C@@H]1O[C@H](COP(=O)([O-])OP(=O)([O-])OP(=O)([O-])[O-])[C@@H](O)[C@H]1O
- H2O (WATER; mnx:WATER), H2O, charge 0, SMILES [H]O[H]

The same reaction in each source database:
- BiGG SULPACMPtev (Efflux of acetaminophen-sulphate into hepatic vein): ADP C10H12N5O10P2 [cytosol] + H+ [cytosol] + Phosphate [cytosol] + Sulphate-conjugate-acetaminophen [extracellular] = ATP C10H12N5O13P3 [cytosol] + H2O H2O [cytosol] + Sulphate-conjugate-acetaminophen [cytosol]
- VMH SULPACMPtev: Water [cytosol] + ATP [cytosol] + sulphate-conjugate-acetaminophen [cytosol] => h [cytosol] + ADP [cytosol] + hydrogenphosphate [cytosol] + sulphate-conjugate-acetaminophen [extracellular]
